The pathological mechanism of AEA-TRPV1/CB1R-induced hyperexcitability in nociceptors post-SCI
Maladaptive changes in the homeostasis of AEA-TRPV1/CB1R induces pain-related hyperactivity of nociceptors after spinal cord injury. JiaQi Hu, et al. Cell Biosci. 2025;15(NA). PMC11720958, F8

Schematic of the pathological mechanism of AEA-TRPV1/CB1R-induced hyperexcitability in nociceptors post-SCI. Increased AEA content induces transformation from the RA to NA state and hyperexcitability in nociceptors via the AEA-TRPV1-Ca2+ pathway after SCI. The early increase in CB1R inhibits VGCCs to maintain [Ca2+]cyto at low levels, suggesting adaptive neuroprotection via the AEA-CB1R signaling pathway. However, increasing levels of AEA and TRPV1 post-SCI leads to nociceptor maladaptation, inducing an increase in [Ca2+]cyto and transforming the RA to NA state, which contributes to chronic neuropathic pain. VGCC, voltage-gated calcium channel; TRPV1, transient receptor potential vanilloid 1; AEA, anandamide; CB1R, cannabinoid type-1 receptor
